Complex: Aqp4-Slc1a2 complex
Species: Rattus norvegicus
Database: CORUM
Synonyms: Aqp4-Glt1 complex
Functions: response to morphine
Disease: Morphine dependence (PMID:28341892).
Cell line: Astrocytes
Purification: coimmunoprecipitation
Reference: PMID 28341892

Subunits (2):
- Slc1a2 (solute carrier family 1 member 2): Excitatory amino acid transporter 2
- Aqp4 (aquaporin 4): Aquaporin-4
